Aif1: innate immunity interactions
Curated in InnateDB. Organism: Mus musculus.

- Aif1 interacts with Irf8 (physical association; Aif1 dna). chromatin immunoprecipitation array, macrophage, ascites, PMID 21731497